ZFPM1: innate immunity interactions
Curated in InnateDB. Organism: Homo sapiens.

GSK3B physically associates with ZFPM1 (physical association). coimmunoprecipitation, epithelial cell, embryonic kidney cell line, PMID 21988832